Organism: Homo sapiens
Source: PhosphoSitePlus regulatory sites

Modified sites with a known effect (3):
- S203 phosphorylation: LLFSGALsEGQFYSP | domain MENTAL | function: molecular association, regulation | protein binding: VAPA (induced) | PMID 35231443
- S209 phosphorylation: LSEGQFYsPPESFAG | domain MENTAL | function: activity, induced; molecular association, regulation | protein binding: VAPA (induced); VAPB (induced); MOSPD2 (induced) | PMID 33124732; 35231443
- S213 phosphorylation: QFYSPPEsFAGSDNE | domain MENTAL | function: molecular association, regulation | protein binding: VAPA (induced) | PMID 35231443

Protein: STARD3 (StAR related lipid transfer domain containing 3)
Protein type: Membrane protein, integral; Membrane protein, multi-pass
UniProt: Q14849
